Curated lipid reactions of one Papio anubis enzyme (SwissLipids):

- O2 + 2 [Fe(II)-cytochrome b5] + (9Z,12Z,15Z)-octadecatrienoyl-CoA + 2 H(+) => 2 H2O + 2 [Fe(III)-cytochrome b5] + (6Z,9Z,12Z,15Z)-octadecatetraenoyl-CoA [RHEA:47145]
- (11Z,14Z)-eicosadienoyl-CoA + 2 [Fe(II)-cytochrome b5] + 2 H+ + O2 => (8Z,11Z,14Z)-eicosatrienoyl-CoA + 2 [Fe(III)-cytochrome b5] + 2 H2O [RHEA:39568]
- (11Z,14Z,17Z)-eicosatrienoyl-CoA + 2 [Fe(II)-cytochrome b5] + 2 H+ + O2 => (8Z,11Z,14Z,17Z)-eicosatetraenoyl-CoA + 2 [Fe(III)-cytochrome b5] + 2 H2O [RHEA:39572]

The entry described above is Fatty acid desaturase 2 (Acyl-CoA 6-desaturase, B8R1K0), Papio anubis.